H1f1 (MGI:MGI:1931523)
GO-CAM causal activity model. Organism: Mus musculus.

Annotated activities:
- H1f1 has DNA binding [direct assay: PMID 15562002]
- H1f1 acts causally upstream of or within spermatogenesis [genetic interaction: PMID 15051954]
- H1f1 has protein binding; input Nasp [physical interaction: PMID 10893414]